Pentachlorophenol degradation in Sphingobium chlorophenolicum

Class: Xenobiotic degradation

Member: 2,6-dichloro-p-hydroquinone 1,2-dioxygenase, gene pcpA, UniProt Q9ZBB0, EC 1.13.11.-
  2,6-dichlorohydroquinone + O2 => (2E,4E)-2,6-dichloro-4-hydroxy-6-oxohexa-2,4-dienoate [RHEA:87599] PMID:10526172, PMID:10600501, PMID:23489289
  Cofactors: Fe(2+)
  Function: Dioxygenase involved in the degradation of pentachlorophenol (PCP), a general biocide and a major environmental pollutant (PubMed:10387005, PubMed:10526172, PubMed:10600501, PubMed:12169590). It catalyzes the ring-opening of 2,6-dichlorohydroquinone (DiCH) to form 2-chloromaleylacetate (2-CMA) (PubMed:10526172, PubMed:10600501, PubMed:23489289). Cleavage of the benzene ring leads to the formation of an unstable intermediate, 2,6-dichloro-4-hydroxy-6-oxohexa-2,4-dienoate, which can spontaneously react with water, yielding 2-chloromaleylacetate (2-CMA) (PubMed:10526172, PubMed:10600501). In vitro, the enzyme can also catalyze the conversion of hydroquinone (HQ) and chlorohydroquinone (CHQ) to gamma-hydroxymuconic-semialdehyde and maleylacetate, respectively (PubMed:10526172). Another study shows that it cannot oxidize 2,5-DiCH, 6-chlorohydroxyquinol, hydroxyquinol, 2-chloro-p-hydroquinone, catechol, and 4-fluorocatechol (PubMed:10600501).
  Evidence for the pathway: experimental (PMID:12169590, PMID:10387005, PMID:10526172, PMID:10600501)
Member: Pentachlorophenol 4-monooxygenase, gene pcpB, UniProt P42535, EC 1.14.13.50
  pentachlorophenol + NADPH + O2 + H(+) => 2,3,5,6-tetrachloro-1,4-benzoquinone + chloride + NADP(+) + H2O [RHEA:18685] PMID:22482720, PMID:25238136
  2,3,5,6-tetrachlorophenol + NADPH + O2 = 2,3,5,6-tetrachlorohydroquinone + NADP(+) + H2O [RHEA:11440] PMID:22482720
  Cofactors: FAD
  Function: Monooxygenase involved in the degradation of pentachlorophenol (PCP), a general biocide and a major environmental pollutant (PubMed:12169590). It catalyzes the dechlorination of pentachlorophenol (PCP) to tetrachlorobenzoquinone (TCBQ) (PubMed:12486067, PubMed:22482720, PubMed:25238136). Also catalyzes the hydroxylation of 2,3,5,6-tetrachlorophenol (TCP) to form 2,3,5,6-tetrachlorohydroquinone (TCHQ) (PubMed:22482720). The enzyme is rather non-specific and exhibits poor catalytic efficiency (PubMed:22482720).
  Evidence for the pathway: experimental (PMID:12169590, PMID:12486067)
Member: Tetrachloro-p-hydroquinone reductive dehalogenase, gene pcpC, UniProt Q03520, EC 1.21.4.5
  2,3,5,6-tetrachlorohydroquinone + 2 glutathione => 2,3,6-trichlorohydroquinone + glutathione disulfide + chloride [RHEA:56828] PMID:1459949, PMID:8931562
  2,3,6-trichlorohydroquinone + 2 glutathione => 2,6-dichlorohydroquinone + glutathione disulfide + chloride + H(+) [RHEA:56832] PMID:1459949, PMID:8931562
  Evidence for the pathway: experimental (PMID:12169590, PMID:1459949, PMID:8478329)
Member: Tetrachlorobenzoquinone reductase, gene pcpD, UniProt Q47914, EC 1.1.1.404
  2,3,5,6-tetrachloro-1,4-benzoquinone + NADH => 2,3,5,6-tetrachlorohydroquinone + NAD(+) + H(+) [RHEA:51888] PMID:23676275, PMID:19325743
  Cofactors: FMN, [2Fe-2S] cluster
  Regulation: The activity is stimulated by tetrachlorohydroquinone (TCHQ) at low concentrations but inhibited at high concentrations (PubMed:19325743). However, inhibition by TCHQ might not happen in vivo because TCHQ is unlikely to accumulate to high concentrations in cells (PubMed:19325743). Is inhibited by pentachlorophenol (PCP) in a concentration-dependent manner, due to competitive binding of PCP to the active site of PcpD (PubMed:19325743).
  Evidence for the pathway: curator inference (PMID:12486067, PMID:19325743, PMID:23676275)
Member: Maleylacetate reductase, gene pcpE, UniProt Q8KN40, EC 1.3.1.32, 1.3.1.-
  2-chloromaleylacetate + NADH => maleylacetate + chloride + NAD(+) [RHEA:87507] PMID:29273747, PMID:12169590
  maleylacetate + NADH + H(+) => 3-oxoadipate + NAD(+) [RHEA:16981] PMID:19242755, PMID:29273747, PMID:12169590
  maleylacetate + NADPH + H(+) => 3-oxoadipate + NADP(+) [RHEA:16985] PMID:29273747
  Regulation: Inhibited by pentachlorophenol (PCP) in a concentration-dependent manner.
  Evidence for the pathway: experimental (PMID:12169590)
